clmpa (ZFIN:ZDB-GENE-120320-1)
Organism: Danio rerio
Type: Gene Ontology causal activity model

Annotated activities:
- clmpa acts causally upstream of or within digestive tract development [mutant phenotype: PMID 22155368]